Organism: Homo sapiens

Regulation collected from pathway and interaction resources:
AR (Androgen receptor) regulates transcription of [this gene product] [HTRIdb; PMID 20610535]
Binding partners, no direction known: BMF [SPIKE; PMID 11483992]

Intercellular roles and location: intracellular

Target: PDCL2
Identifier: Q8N4E4
Protein name: Phosducin-like protein 2